EF-2 N-(ADP-D-ribosyl)diphthamide (cpd12522) in ModelSEED biochemistry

formula C29H42R2N11O16P2-, charge -1, mass 864.0; SMILES *NC(=O)[C@H](Cc1cn([C@H]2O[C@H](COP(=O)([O-])OP(=O)([O-])OC[C@H]3O[C@@H](n4cnc5c(N)ncnc54)[C@H](O)[C@@H]3O)[C@@H](O)[C@H]2O)c(CC[C@@H](C(N)=O)[N+](C)(C)C)n1)NC(*)=O

Synonyms: Elongation factor 2 N-(ADP-D-ribosyl)diphthamide; Peptide N-(ADP-D-ribosyl)diphthamide; peptide N-(ADP-D-ribosyl)diphthamide

KEGG C04339

Formed in:
- NAD + Diphthamide <=> H+ + Nicotinamide + EF-2 N-(ADP-D-ribosyl)diphthamide (rxn06577, EC 2.4.2.36)
- NAD + 2 Diphthamide <=> Nicotinamide + 2 EF-2 N-(ADP-D-ribosyl)diphthamide (rxn27518, EC 2.4.2.36)